Reaction: 18-hydroxyoctadecanoate (MNXM101500) + an oxidized flavin (MNXM729100) + H2O (WATER) = octadecanoate (MNXM236) + a reduced flavin (MNXM728238) + O2 (MNXM735438)
Not balanced or not checked.
Compounds:
- 18-hydroxyoctadecanoate (MNXM101500; chebi:86046), C18H35O3, charge -1, SMILES O=C([O-])CCCCCCCCCCCCCCCCCO
- an oxidized flavin (MNXM729100; chebi:60531), C12H8N4O2*, charge -1, SMILES [*]N1C2=CC(C)=C(C)C=C2N=C2C(=O)[N-]C(=O)N=C21
- H2O (WATER; mnx:WATER), H2O, charge 0, SMILES [H]O[H]
- octadecanoate (MNXM236; chebi:25629), C18H35O2, charge -1, SMILES CCCCCCCCCCCCCCCCCC(=O)[O-]
- a reduced flavin (MNXM728238; chebi:62787), C12H11N4O2*, charge 0, SMILES [*]N1C2=CC(C)=C(C)C=C2NC2=C1NC(=O)NC2=O
- O2 (MNXM735438; chebi:15379), O2, charge 0, SMILES O=O

The same reaction in each source database:
- MetaCyc: stearate + dioxygen + a reduced [NADPH-hemoprotein reductase] => 18-hydroxystearate + an oxidized [NADPH-hemoprotein reductase] + H2O

Names: long-chain fatty acid omega-monooxygenase
EC numbers: 1.14.14.80 (long-chain fatty acid omega-monooxygenase)
Source identifiers: MetaCyc RXN-16399
MetaNetX MNXR120054
